Organism: Albidiferax ferrireducens (strain ATCC BAA-621 / DSM 15236 / T118) (Rhodoferax ferrireducens)

Member: Phosphate acyltransferase, gene plsX (Rfer_1729), UniProt Q21XP5, EC 2.3.1.274
  a fatty acyl-[ACP] + phosphate = an acyl phosphate + holo-[ACP] [RHEA:42292]
  Location: Cytoplasm
  Function: Catalyzes the reversible formation of acyl-phosphate (acyl-PO(4)) from acyl-[acyl-carrier-protein] (acyl-ACP). This enzyme utilizes acyl-ACP as fatty acyl donor, but not acyl-CoA.
  Evidence for the pathway: by sequence model
Member: Glycerol-3-phosphate acyltransferase, gene plsY (Rfer_2695), UniProt Q21UZ2, EC 2.3.1.275
  an acyl phosphate + sn-glycerol 3-phosphate = a 1-acyl-sn-glycero-3-phosphate + phosphate [RHEA:34075]
  Location: Cell inner membrane; Multi-pass membrane protein
  Function: Catalyzes the transfer of an acyl group from acyl-phosphate (acyl-PO(4)) to glycerol-3-phosphate (G3P) to form lysophosphatidic acid (LPA). This enzyme utilizes acyl-phosphate as fatty acyl donor, but not acyl-CoA or acyl-ACP.
  Evidence for the pathway: by sequence model

Pathway: phospholipid metabolism (lipid metabolism) in Albidiferax ferrireducens (strain ATCC BAA-621 / DSM 15236 / T118) (Rhodoferax ferrireducens).
